Organism: Yersinia enterocolitica serotype O:8 / biotype 1B (strain NCTC 13174 / 8081)

Sub-pathway: UDP-4-deoxy-4-formamido-beta-L-arabinose from UDP-alpha-D-glucuronate
Step 1 of 3: Bifunctional polymyxin resistance protein ArnA, gene arnA (YE2190), UniProt A1JPN5, EC 2.1.2.13, 1.1.1.305
  UDP-alpha-D-glucuronate + NAD(+) = UDP-beta-L-threo-pentopyranos-4-ulose + CO2 + NADH [RHEA:24702]
  UDP-4-amino-4-deoxy-beta-L-arabinose + (6R)-10-formyltetrahydrofolate = UDP-4-deoxy-4-formamido-beta-L-arabinose + (6S)-5,6,7,8-tetrahydrofolate + H(+) [RHEA:24706]
  Evidence for the pathway: by sequence model
Step 2 of 3: UDP-4-amino-4-deoxy-L-arabinose--oxoglutarate aminotransferase, gene arnB (YE2192), UniProt A1JPP9, EC 2.6.1.87
  UDP-4-amino-4-deoxy-beta-L-arabinose + 2-oxoglutarate = UDP-beta-L-threo-pentopyranos-4-ulose + L-glutamate [RHEA:24710]
  Cofactors: pyridoxal 5'-phosphate
  Function: Catalyzes the conversion of UDP-4-keto-arabinose (UDP-Ara4O) to UDP-4-amino-4-deoxy-L-arabinose (UDP-L-Ara4N). The modified arabinose is attached to lipid A and is required for resistance to polymyxin and cationic antimicrobial peptides.
  Evidence for the pathway: by sequence model
Step 3 of 3: Bifunctional polymyxin resistance protein ArnA, gene arnA (YE2190), UniProt A1JPN5, EC 2.1.2.13, 1.1.1.305
  UDP-alpha-D-glucuronate + NAD(+) = UDP-beta-L-threo-pentopyranos-4-ulose + CO2 + NADH [RHEA:24702]
  UDP-4-amino-4-deoxy-beta-L-arabinose + (6R)-10-formyltetrahydrofolate = UDP-4-deoxy-4-formamido-beta-L-arabinose + (6S)-5,6,7,8-tetrahydrofolate + H(+) [RHEA:24706]
  Evidence for the pathway: by sequence model

Pathway: UDP-4-deoxy-4-formamido-beta-L-arabinose biosynthesis (nucleotide-sugar biosynthesis) in Yersinia enterocolitica serotype O:8 / biotype 1B (strain NCTC 13174 / 8081).
